Thermodynamics of the reactions of D-lyxose ketol-isomerase (EC 5.3.1.15), NIST TECRDB

D-lyxose(aq) = D-xylulose(aq)
  Anderson R.L.; Allison D.P.; J. Biol. Chem.; 240 2367 (1965). Method: spectrophotometry. Buffer: sodium cacodylate (0.06 mol dm-3).
  - K' 0.23, T 298.15 K, pH 7, rating B